enviPath rule Fatty acid (n) w C3 -keto + Fatty acid (n) w C2-C3 double bond + Fatty acid (n) + Fatty acid (n) w C3 -OH > Fatty acid (n-2): [#6:3]\[#6:2]([H])=[#6:1](/[$([H]),$([#6;H3]),$([#6;H2]-[C](-[O-])=O):6])-[#6:7](-[#8-:8])=[O:9]>>[#8-:8]-[#6:7](=[O:9])-[#6:1]-[$([H]),$([#6;H3]),$([#6;H2]-[C](-[O-])=O):6].[#6:3]-[#6:2](-[#8-])=O

[#6:3]\[#6:2]([H])=[#6:1](/[$([H]),$([#6;H3]),$([#6;H2]-[C](-[O-])=O):6])-[#6:7](-[#8-:8])=[O:9]
[#8-:8]-[#6:7](=[O:9])-[#6:1]-[$([H]),$([#6;H3]),$([#6;H2]-[C](-[O-])=O):6].[#6:3]-[#6:2](-[#8-])=O